Piperophos
KEGG compound C18758

Properties
  Formula: C14H28NO3PS2
  Exact mass: 353.1248
  Mol weight: 353.49

Classification
  Pesticides > Pesticides > Herbicides > Organophosphorus herbicides

Cross-references
  CAS: 24151-93-7
  PubChem: 124489432
